A lipid-related gene of Macaca mulatta (LIPID MAPS Proteome Database).

Cofactor: Note=Iron. ;
Similarity: Belongs to the lipoxygenase family.
Similarity: Contains PLAT domain.
Similarity: Contains lipoxygenase domain.
KEGG pathways: Arachidonic acid metabolism; Metabolic pathways; Serotonergic synapse
GO function: iron ion binding (IEA); oxidoreductase activity, acting on single donors with incorporation of molecular oxygen, incorporation of two atoms of oxygen (IEA)
Domains: Lipase/lipooxygenase, PLAT/LH2; Lipoxygenase; Lipoxygenase, C-terminal; Lipoxygenase, iron binding site; Lipoxygenase, mammalian; PLAT/LH2 domain

Name of this entry: ALOX15B, arachidonate 15-lipoxygenase, type B (Macaca mulatta).